# SLC26A4
Organism: Homo sapiens
Identifier: O43511
Protein name: Pendrin

Regulation collected from pathway and interaction resources:
PRKACA (cAMP-dependent protein kinase catalytic subunit alpha) acts on SLC26A4 [PhosphoSite; PMID 22109890]
RNF5 (E3 ubiquitin-protein ligase RNF5) inhibits SLC26A4 [SIGNOR; PMID 22750442]
FOXI1 (Forkhead box protein I1) induces transcription of SLC26A4 [ExTRI, GEREDB, TRRUST, DoRothEA confidence D; PMID 12642503, 17503324, 19648736]
STAT6 (Signal transducer and activator of transcription 6) induces transcription of SLC26A4 [ExTRI, HOCOMOCO, JASPAR, SIGNOR, TRRUST, DoRothEA confidence A; PMID 21814192, 24429829]
AR (Androgen receptor) regulates transcription of SLC26A4 [HTRIdb; PMID 20610535]
FOXP3 (Forkhead box protein P3) regulates transcription of SLC26A4 [HTRIdb; PMID 20554955]
Phosphorylation at Thr717 by PRKACA [PhosphoSite]

Intercellular roles and location: cell surface, plasma membrane, receptor, transmembrane, transporter